Equation: 6-(alpha-D-glucose-1-phospho)-alpha-D-mannosyl derivative + H2O = alpha-D-mannose derivative + alpha-D-glucose 1-phosphate + H(+)
Left side:
- 6-(alpha-D-glucose-1-phospho)-alpha-D-mannosyl derivative [6-(α-D-glucose-1-phospho)-α-D-mannoside(1−)]: CHEBI:138011; formula C12H21O14PR, charge -1; SMILES *O[C@H]1O[C@H](COP(=O)([O-])O[C@H]2O[C@H](CO)[C@@H](O)[C@H](O)[C@H]2O)[C@@H](O)[C@H](O)[C@@H]1O
- H2O [water]: CHEBI:15377; formula H2O, charge 0; SMILES O
Right side:
- alpha-D-mannose derivative [α-D-mannoside]: CHEBI:27535; formula C6H11O6R, charge 0; SMILES *O[C@H]1O[C@H](CO)[C@@H](O)[C@H](O)[C@@H]1O
- alpha-D-glucose 1-phosphate [α-D-glucose 1-phosphate(2−)]: CHEBI:58601; formula C6H11O9P, charge -2; SMILES O=P([O-])([O-])O[C@H]1O[C@H](CO)[C@@H](O)[C@H](O)[C@H]1O
- H(+) [hydron]: CHEBI:15378; formula H, charge 1; SMILES [H+]
Reaction SMILES (left to right): *O[C@H]1O[C@H](COP(=O)([O-])O[C@H]2O[C@H](CO)[C@@H](O)[C@H](O)[C@H]2O)[C@@H](O)[C@H](O)[C@@H]1O.[H]O[H]>>*O[C@H]1O[C@H](CO)[C@@H](O)[C@H](O)[C@@H]1O.O=P([O-])([O-])O[C@H]1O[C@H](CO)[C@@H](O)[C@H](O)[C@H]1O.[H+]
Status: approved, chemically balanced.

Literature: PMID:2555363

Enzyme classification: EC 3.1.4.51, glucose-1-phospho-D-mannosylglycoprotein phosphodiesterase
Gene Ontology function: GO:0047399 glucose-1-phospho-D-mannosylglycoprotein phosphodiesterase activity
Cross-references: MetaCyc 3.1.4.51-RXN; KEGG R04180
Rhea entry RHEA:18045.
